RHEA:24020: argininosuccinate lyase (part 3 of 3)

Enzyme classification: EC 4.3.2.1, argininosuccinate lyase
Equation: 2-(N(omega)-L-arginino)succinate = fumarate + L-arginine
Left side:
- 2-(N(omega)-L-arginino)succinate [(Nω-L-arginino)succinate(1−)]: CHEBI:57472; formula C10H17N4O6, charge -1; SMILES [NH2+]=C(NCCC[C@H]([NH3+])C(=O)[O-])NC(CC(=O)[O-])C(=O)[O-]
Right side:
- fumarate [fumarate(2−)]: CHEBI:29806; formula C4H2O4, charge -2; SMILES O=C([O-])/C=C/C(=O)[O-]
- L-arginine [L-argininium(1+)]: CHEBI:32682; formula C6H15N4O2, charge 1; SMILES NC(=[NH2+])NCCC[C@H]([NH3+])C(=O)[O-]
Reaction SMILES (left to right): [NH2+]=C(NCCC[C@H]([NH3+])C(=O)[O-])NC(CC(=O)[O-])C(=O)[O-]>>O=C([O-])/C=C/C(=O)[O-].NC(=[NH2+])NCCC[C@H]([NH3+])C(=O)[O-]
Status: approved, chemically balanced.
Gene Ontology function: GO:0004056 argininosuccinate lyase activity
Cross-references: Reactome R-HSA-70573.5; EcoCyc ARGSUCCINLYA-RXN; MetaCyc ARGSUCCINLYA-RXN; KEGG R01086

- Prochlorococcus marinus (strain MIT 9215): argH, Argininosuccinate lyase (A8G1Z9; by sequence model)
- Prochlorococcus marinus (strain MIT 9301): argH, Argininosuccinate lyase (A3PA59; by sequence model)
- Prochlorococcus marinus (strain MIT 9303): argH, Argininosuccinate lyase (A2C5K9; by sequence model)
- Prochlorococcus marinus (strain MIT 9312): argH, Argininosuccinate lyase (Q31DH2; by sequence model)
- Prochlorococcus marinus (strain MIT 9313): argH, Argininosuccinate lyase (Q7TV86; by sequence model)
- Prochlorococcus marinus (strain MIT 9515): argH, Argininosuccinate lyase (A2BTV0; by sequence model)
- Prochlorococcus marinus (strain NATL1A): argH, Argininosuccinate lyase (A2BZB5; by sequence model)
- Prochlorococcus marinus (strain NATL2A): argH, Argininosuccinate lyase (Q46I50; by sequence model)
- Prochlorococcus marinus (strain SARG / CCMP1375 / SS120): argH, Argininosuccinate lyase (Q7VEK0; by sequence model)
- Prochlorococcus marinus subsp. pastoris (strain CCMP1986 / NIES-2087 / MED4): argH, Argininosuccinate lyase (Q7TUI1; by sequence model)
- Prosthecochloris aestuarii (strain DSM 271 / SK 413): argH, Argininosuccinate lyase (B4S7P9; by sequence model)
- Proteus mirabilis (strain HI4320): argH, Argininosuccinate lyase (B4F1G9; by sequence model)
- Pseudoalteromonas atlantica (strain T6c / ATCC BAA-1087): argH, Argininosuccinate lyase (Q15X84; by sequence model)
- Pseudomonas aeruginosa (strain ATCC 15692 / DSM 22644 / CIP 104116 / JCM 14847 / LMG 12228 / 1C / PRS 101 / PAO1): argH, Argininosuccinate lyase (P50987; by sequence model)
- Pseudomonas aeruginosa (strain LESB58): argH, Argininosuccinate lyase (B7V5F3; by sequence model)
- Pseudomonas aeruginosa (strain UCBPP-PA14): argH, Argininosuccinate lyase (Q02EA0; by sequence model)
- Pseudomonas entomophila (strain DSM 28517 / CCUG 61470 / CECT 7985 / L48): argH, Argininosuccinate lyase (Q1I314; by sequence model)
- Pseudomonas fluorescens (strain ATCC BAA-477 / NRRL B-23932 / Pf-5): argH, Argininosuccinate lyase (Q4K3X1; by sequence model)
- Pseudomonas fluorescens (strain Pf0-1): argH2, Argininosuccinate lyase 2 (Q3K4S8; by sequence model); argH1, Argininosuccinate lyase 1 (Q3KCB2; by sequence model)
- Pseudomonas fluorescens (strain SBW25): argH, Argininosuccinate lyase (C3K426; by sequence model)
- Pseudomonas paraeruginosa (strain DSM 24068 / PA7) (Pseudomonas aeruginosa (strain PA7)): argH, Argininosuccinate lyase (A6VE40; by sequence model)
- Pseudomonas putida (strain ATCC 47054 / DSM 6125 / CFBP 8728 / NCIMB 11950 / KT2440): argH, Argininosuccinate lyase (P59618; by sequence model)
- Pseudomonas putida (strain GB-1): argH, Argininosuccinate lyase (B0KH03; by sequence model)
- Pseudomonas putida (strain W619): argH, Argininosuccinate lyase (B1J1V0; by sequence model)
- Pseudomonas savastanoi pv. phaseolicola (strain 1448A / Race 6) (Pseudomonas syringae pv. phaseolicola (strain 1448A / Race 6)): argH, Argininosuccinate lyase (Q48QD3; by sequence model)
- Pseudomonas syringae pv. syringae (strain B728a): argH, Argininosuccinate lyase (Q500N3; by sequence model)
- Pseudomonas syringae pv. tomato (strain ATCC BAA-871 / DC3000): argH, Argininosuccinate lyase (Q88B94; by sequence model)
- Psychrobacter arcticus (strain DSM 17307 / VKM B-2377 / 273-4): argH, Argininosuccinate lyase (Q4FVJ6; by sequence model)
- Psychrobacter cryohalolentis (strain ATCC BAA-1226 / DSM 17306 / VKM B-2378 / K5): argH, Argininosuccinate lyase (Q1QEM4; by sequence model)
- Pyrobaculum aerophilum (strain ATCC 51768 / DSM 7523 / JCM 9630 / CIP 104966 / NBRC 100827 / IM2): argH, Argininosuccinate lyase (Q8ZU95; by sequence model)
- Pyrobaculum arsenaticum (strain DSM 13514 / JCM 11321 / PZ6): argH, Argininosuccinate lyase (A4WJI4; by sequence model)
- Pyrobaculum calidifontis (strain DSM 21063 / JCM 11548 / VA1): argH, Argininosuccinate lyase (A3MT36; by sequence model)
- Pyrobaculum islandicum (strain DSM 4184 / JCM 9189 / GEO3): argH, Argininosuccinate lyase (A1RR78; by sequence model)
- Pyrobaculum neutrophilum (strain DSM 2338 / JCM 9278 / NBRC 100436 / V24Sta) (Thermoproteus neutrophilus): argH, Argininosuccinate lyase (B1YB49; by sequence model)
- Pyrococcus furiosus (strain ATCC 43587 / DSM 3638 / JCM 8422 / Vc1): argH, Argininosuccinate lyase (Q8U483; by sequence model)
- Ralstonia nicotianae (strain ATCC BAA-1114 / GMI1000) (Ralstonia solanacearum): argH, Argininosuccinate lyase (Q8XWV7; by sequence model)
- Ralstonia pickettii (strain 12J): argH, Argininosuccinate lyase (B2UA10; by sequence model)
- Rattus norvegicus (Rat): Asl, Argininosuccinate lyase (P20673; physiological direction left-to-right and right-to-left; by similarity)
- Renibacterium salmoninarum (strain ATCC 33209 / DSM 20767 / JCM 11484 / NBRC 15589 / NCIMB 2235): argH, Argininosuccinate lyase (A9WQ91; by sequence model)
- Rhizobium etli (strain ATCC 51251 / DSM 11541 / JCM 21823 / NBRC 15573 / CFN 42): argH, Argininosuccinate lyase (Q2K3P2; by sequence model)
- Rhizobium etli (strain CIAT 652): argH, Argininosuccinate lyase (B3PPC1; by sequence model)
- Rhizobium johnstonii (strain DSM 114642 / LMG 32736 / 3841) (Rhizobium leguminosarum bv. viciae): argH, Argininosuccinate lyase (Q1MB73; by sequence model)
- Rhizobium meliloti (strain 1021) (Ensifer meliloti) (Sinorhizobium meliloti): argH1, Argininosuccinate lyase 1 (Q92MH1; by sequence model); argH2, Argininosuccinate lyase 2 (Q92VM6; by sequence model)
- Rhizorhabdus wittichii (strain DSM 6014 / CCUG 31198 / JCM 15750 / NBRC 105917 / EY 4224 / RW1) (Sphingomonas wittichii): argH, Argininosuccinate lyase (A5VAA0; by sequence model)
- Rhodococcoides fascians (Rhodococcus fascians): argH, Argininosuccinate lyase (Q93JQ9; by sequence model)
- Rhodococcus jostii (strain RHA1): argH, Argininosuccinate lyase (Q0SI59; by sequence model)
- Rhodococcus opacus (strain B4): argH, Argininosuccinate lyase (C1ASZ5; by sequence model)
- Rhodopirellula baltica (strain DSM 10527 / NCIMB 13988 / SH1): argH, Argininosuccinate lyase (Q7UK64; by sequence model)
- Rhodopseudomonas palustris (strain ATCC BAA-98 / CGA009): argH, Argininosuccinate lyase (Q6N0L9; by sequence model)
- Rhodopseudomonas palustris (strain BisB18): argH, Argininosuccinate lyase (Q20WT9; by sequence model)
- Rhodopseudomonas palustris (strain BisB5): argH, Argininosuccinate lyase (Q13CL5; by sequence model)
- Rhodopseudomonas palustris (strain HaA2): argH, Argininosuccinate lyase (Q2J1X2; by sequence model)
- Rhodopseudomonas palustris (strain TIE-1): argH, Argininosuccinate lyase (B3QCB2; by sequence model)
- Rhodospirillum rubrum (strain ATCC 11170 / ATH 1.1.1 / DSM 467 / LMG 4362 / NCIMB 8255 / S1): argH, Argininosuccinate lyase (Q2RXE3; by sequence model)
- Rippkaea orientalis (strain PCC 8801 / RF-1) (Cyanothece sp. (strain PCC 8801)): argH, Argininosuccinate lyase (B7K2S1; by sequence model)
- Roseiflexus castenholzii (strain DSM 13941 / HLO8): argH, Argininosuccinate lyase (A7NF38; by sequence model)
- Roseiflexus sp. (strain RS-1): argH, Argininosuccinate lyase (A5UVX7; by sequence model)
- Roseobacter denitrificans (strain ATCC 33942 / OCh 114) (Erythrobacter sp. (strain OCh 114)) (Roseobacter denitrificans): argH, Argininosuccinate lyase (Q169X5; by sequence model)
- Ruegeria pomeroyi (strain ATCC 700808 / DSM 15171 / DSS-3) (Silicibacter pomeroyi): argH, Argininosuccinate lyase (Q5LXC0; by sequence model)
- Ruminiclostridium cellulolyticum (strain ATCC 35319 / DSM 5812 / JCM 6584 / H10) (Clostridium cellulolyticum): argH, Argininosuccinate lyase (B8I1A0; by sequence model)
- Ruthia magnifica subsp. Calyptogena magnifica: argH, Argininosuccinate lyase (A1AX52; by sequence model)
- Saccharolobus solfataricus (strain ATCC 35092 / DSM 1617 / JCM 11322 / P2) (Sulfolobus solfataricus): argH, Argininosuccinate lyase (Q9UX32; by sequence model)
- Saccharomyces cerevisiae (strain ATCC 204508 / S288c) (Baker's yeast): ARG4, Argininosuccinate lyase (P04076)
- Saccharomyces paradoxus (Yeast) (Saccharomyces douglasii): ARG4, Argininosuccinate lyase (P41906)
- Saccharophagus degradans (strain 2-40 / ATCC 43961 / DSM 17024): argH, Argininosuccinate lyase (Q21EF4; by sequence model)
- Saccharopolyspora erythraea (strain ATCC 11635 / DSM 40517 / JCM 4748 / NBRC 13426 / NCIMB 8594 / NRRL 2338): argH, Argininosuccinate lyase (A4FKC1; by sequence model)
- Salmonella agona (strain SL483): argH, Argininosuccinate lyase (B5F0U9; by sequence model)
- Salmonella arizonae (strain ATCC BAA-731 / CDC346-86 / RSK2980): argH, Argininosuccinate lyase (A9MHH3; by sequence model)
- Salmonella choleraesuis (strain SC-B67): argH, Argininosuccinate lyase (Q57H93; by sequence model)
- Salmonella dublin (strain CT_02021853): argH, Argininosuccinate lyase (B5FPX5; by sequence model)
- Salmonella enteritidis PT4 (strain P125109): argH, Argininosuccinate lyase (B5QXQ5; by sequence model)
- Salmonella gallinarum (strain 287/91 / NCTC 13346): argH, Argininosuccinate lyase (B5RF45; by sequence model)
- Salmonella heidelberg (strain SL476): argH, Argininosuccinate lyase (B4TCQ6; by sequence model)
- Salmonella newport (strain SL254): argH, Argininosuccinate lyase (B4T0X1; by sequence model)
- Salmonella paratyphi A (strain AKU_12601): argH, Argininosuccinate lyase (B5BJN4; by sequence model)
- Salmonella paratyphi A (strain ATCC 9150 / SARB42): argH, Argininosuccinate lyase (Q5PK73; by sequence model)
- Salmonella paratyphi B (strain ATCC BAA-1250 / SPB7): argH, Argininosuccinate lyase (A9N0H0; by sequence model)
- Salmonella paratyphi C (strain RKS4594): argH, Argininosuccinate lyase (C0Q476; by sequence model)
- Salmonella schwarzengrund (strain CVM19633): argH, Argininosuccinate lyase (B4TQH6; by sequence model)
- Salmonella typhi: argH, Argininosuccinate lyase (Q8Z311; by sequence model)
- Salmonella typhimurium (strain LT2 / SGSC1412 / ATCC 700720): argH, Argininosuccinate lyase (Q8ZKL6; by sequence model)
- Schizosaccharomyces pombe (strain 972 / ATCC 24843) (Fission yeast): arg7, Argininosuccinate lyase (P40369; curator inference; PMID:1868575); argx, Probable argininosuccinate lyase (P50514)
- Serratia proteamaculans (strain 568): argH, Argininosuccinate lyase (A8GL81; by sequence model)
- Shewanella amazonensis (strain ATCC BAA-1098 / SB2B): argH, Argininosuccinate lyase (A1S265; by sequence model)
- Shewanella baltica (strain OS155 / ATCC BAA-1091): argH, Argininosuccinate lyase (A3DA22; by sequence model)
- Shewanella baltica (strain OS185): argH, Argininosuccinate lyase (A6WTR9; by sequence model)
- Shewanella baltica (strain OS195): argH, Argininosuccinate lyase (A9KTY6; by sequence model)
- Shewanella baltica (strain OS223): argH, Argininosuccinate lyase (B8EBF9; by sequence model)
- Shewanella denitrificans (strain OS217 / ATCC BAA-1090 / DSM 15013): argH, Argininosuccinate lyase (Q12SM6; by sequence model)
- Shewanella halifaxensis (strain HAW-EB4): argH, Argininosuccinate lyase (B0TL84; by sequence model)
- Shewanella loihica (strain ATCC BAA-1088 / PV-4): argH, Argininosuccinate lyase (A3Q9D0; by sequence model)
- Shewanella oneidensis (strain ATCC 700550 / JCM 31522 / CIP 106686 / LMG 19005 / NCIMB 14063 / MR-1): argH, Argininosuccinate lyase (Q8EK27; by sequence model)
- Shewanella pealeana (strain ATCC 700345 / ANG-SQ1): argH, Argininosuccinate lyase (A8GZ22; by sequence model)
- Shewanella piezotolerans (strain WP3 / JCM 13877): argH, Argininosuccinate lyase (B8CNI1; by sequence model)
- Shewanella putrefaciens (strain CN-32 / ATCC BAA-453): argH, Argininosuccinate lyase (A4YBT8; by sequence model)
- Shewanella sediminis (strain HAW-EB3): argH, Argininosuccinate lyase (A8G1A3; by sequence model)
- Shewanella sp. (strain ANA-3): argH, Argininosuccinate lyase (A0L250; by sequence model)
- Shewanella sp. (strain MR-4): argH, Argininosuccinate lyase (Q0HDU9; by sequence model)
- Shewanella sp. (strain MR-7): argH, Argininosuccinate lyase (Q0I060; by sequence model)
- Shewanella sp. (strain W3-18-1): argH, Argininosuccinate lyase (A1RPR5; by sequence model)
- Shewanella woodyi (strain ATCC 51908 / MS32): argH, Argininosuccinate lyase (B1KP64; by sequence model)
- Shigella boydii serotype 18 (strain CDC 3083-94 / BS512): argH, Argininosuccinate lyase (B2TWF5; by sequence model)
- Shigella boydii serotype 4 (strain Sb227): argH, Argininosuccinate lyase (Q31U28; by sequence model)
- Shigella dysenteriae serotype 1 (strain Sd197): argH, Argininosuccinate lyase (Q32AB5; by sequence model)
- Shigella flexneri: argH, Argininosuccinate lyase (P59619; by sequence model)
- Shigella flexneri serotype 5b (strain 8401): argH, Argininosuccinate lyase (Q0SY34; by sequence model)
- Shigella sonnei (strain Ss046): argH, Argininosuccinate lyase (Q3YV16; by sequence model)
- Shouchella clausii (strain KSM-K16) (Alkalihalobacillus clausii): argH2, Argininosuccinate lyase 2 (Q5WED9; by sequence model); argH1, Argininosuccinate lyase 1 (Q5WHY3; by sequence model)
- Sinorhizobium fredii (strain NBRC 101917 / NGR234): argH, Argininosuccinate lyase (C3MHU1; by sequence model)
- Sodalis glossinidius (strain morsitans): argH, Argininosuccinate lyase (Q2NQZ1; by sequence model)
- Solibacter usitatus (strain Ellin6076): argH, Argininosuccinate lyase (Q024T3; by sequence model)
- Sorangium cellulosum (strain So ce56) (Polyangium cellulosum (strain So ce56)): argH, Argininosuccinate lyase (A9FJ48; by sequence model)
- Sphingopyxis alaskensis (strain DSM 13593 / LMG 18877 / RB2256) (Sphingomonas alaskensis): argH, Argininosuccinate lyase (Q1GWP7; by sequence model)
- Staphylococcus aureus (strain COL): argH, Argininosuccinate lyase (Q5HHC5; by sequence model)
- Staphylococcus aureus (strain JH1): argH, Argininosuccinate lyase (A6U067; by sequence model)
- Staphylococcus aureus (strain JH9): argH, Argininosuccinate lyase (A5IRD8; by sequence model)
- Staphylococcus aureus (strain MRSA252): argH, Argininosuccinate lyase (Q6GIC8; by sequence model)
- Staphylococcus aureus (strain MSSA476): argH, Argininosuccinate lyase (Q6GAW6; by sequence model)
- Staphylococcus aureus (strain MW2): argH, Argininosuccinate lyase (Q8NXF3; by sequence model)
- Staphylococcus aureus (strain Mu3 / ATCC 700698): argH, Argininosuccinate lyase (A7X0H4; by sequence model)
- Staphylococcus aureus (strain Mu50 / ATCC 700699): argH, Argininosuccinate lyase (P63582; by sequence model)
- Staphylococcus aureus (strain N315): argH, Argininosuccinate lyase (P63583; by sequence model)
- Staphylococcus aureus (strain NCTC 8325 / PS 47): argH, Argininosuccinate lyase (Q2FZU2; by sequence model)
- Staphylococcus aureus (strain Newman): argH, Argininosuccinate lyase (A6QFH1; by sequence model)
- Staphylococcus aureus (strain USA300 / TCH1516): argH, Argininosuccinate lyase (A8Z066; by sequence model)
- Staphylococcus aureus (strain USA300): argH, Argininosuccinate lyase (Q2FIB5; by sequence model)
- Staphylococcus aureus (strain bovine RF122 / ET3-1): argH, Argininosuccinate lyase (Q2YWS5; by sequence model)
- Staphylococcus carnosus (strain TM300): argH, Argininosuccinate lyase (B9DIU3; by sequence model)
- Staphylococcus epidermidis (strain ATCC 12228 / FDA PCI 1200): argH, Argininosuccinate lyase (Q8CT81; by sequence model)
- Staphylococcus epidermidis (strain ATCC 35984 / DSM 28319 / BCRC 17069 / CCUG 31568 / BM 3577 / RP62A): argH, Argininosuccinate lyase (Q5HQK1; by sequence model)
- Staphylococcus haemolyticus (strain JCSC1435): argH, Argininosuccinate lyase (Q4L4X6; by sequence model)
- Staphylococcus saprophyticus subsp. saprophyticus (strain ATCC 15305 / DSM 20229 / NCIMB 8711 / NCTC 7292 / S-41): argH, Argininosuccinate lyase (Q49W99; by sequence model)
- Stenotrophomonas maltophilia (strain K279a): argH, Argininosuccinate lyase (B2FMD6; by sequence model)
- Stenotrophomonas maltophilia (strain R551-3): argH, Argininosuccinate lyase (B4SQ92; by sequence model)
- Streptococcus agalactiae serotype III (strain NEM316): argH, Argininosuccinate lyase (Q8E7N0; by sequence model)
- Streptococcus agalactiae serotype Ia (strain ATCC 27591 / A909 / CDC SS700): argH, Argininosuccinate lyase (Q3K3Q3; by sequence model)
- Streptococcus agalactiae serotype V (strain ATCC BAA-611 / 2603 V/R): argH, Argininosuccinate lyase (Q8E271; by sequence model)
- Streptococcus gordonii (strain Challis / ATCC 35105 / BCRC 15272 / CH1 / DL1 / V288): argH, Argininosuccinate lyase (A8AUN7; by sequence model)
- Streptococcus mutans serotype c (strain ATCC 700610 / UA159): argH, Argininosuccinate lyase (Q8DVX5; by sequence model)
- Streptococcus pneumoniae (strain 70585): argH, Argininosuccinate lyase (C1CAC7; by sequence model)
- Streptococcus pneumoniae (strain ATCC BAA-255 / R6): argH, Argininosuccinate lyase (Q8DRI4; by sequence model)
- Streptococcus pneumoniae (strain Hungary19A-6): argH, Argininosuccinate lyase (B1I815; by sequence model)
- Streptococcus pneumoniae (strain JJA): argH, Argininosuccinate lyase (C1CBS9; by sequence model)
- Streptococcus pneumoniae serotype 2 (strain D39 / NCTC 7466): argH, Argininosuccinate lyase (Q04MW6; by sequence model)
- Streptococcus sanguinis (strain SK36): argH, Argininosuccinate lyase (A3CQQ3; by sequence model)
- Streptococcus suis (strain 05ZYH33): argH, Argininosuccinate lyase (A4VXZ3; by sequence model)
- Streptococcus suis (strain 98HAH33): argH, Argininosuccinate lyase (A4W487; by sequence model)
- Streptococcus thermophilus (strain ATCC BAA-250 / LMG 18311): argH, Argininosuccinate lyase (Q5M2K3; by sequence model)
- Streptococcus thermophilus (strain ATCC BAA-491 / LMD-9): argH, Argininosuccinate lyase (Q03IP9; by sequence model)
- Streptococcus thermophilus (strain CNRZ 1066): argH, Argininosuccinate lyase (Q5LXZ9; by sequence model)
- Streptococcus uberis (strain ATCC BAA-854 / 0140J): argH, Argininosuccinate lyase (B9DVV8; by sequence model)
- Streptomyces avermitilis (strain ATCC 31267 / DSM 46492 / JCM 5070 / NBRC 14893 / NCIMB 12804 / NRRL 8165 / MA-4680): argH, Argininosuccinate lyase (Q827Z0; by sequence model)
- Streptomyces clavuligerus: argH, Argininosuccinate lyase (P50988; by sequence model)
- Streptomyces coelicolor (strain ATCC BAA-471 / A3(2) / M145): argH, Argininosuccinate lyase (Q9L1B1; by sequence model)
- Streptomyces griseus subsp. griseus (strain JCM 4626 / CBS 651.72 / NBRC 13350 / KCC S-0626 / ISP 5235): argH, Argininosuccinate lyase (B1W3B4; by sequence model)
- Stutzerimonas stutzeri (strain A1501) (Pseudomonas stutzeri): argH, Argininosuccinate lyase (A4VGX6; by sequence model)
- Sulfolobus acidocaldarius (strain ATCC 33909 / DSM 639 / JCM 8929 / NBRC 15157 / NCIMB 11770): argH, Argininosuccinate lyase (Q4J8F0; by sequence model)
- Sulfurihydrogenibium sp. (strain YO3AOP1): argH, Argininosuccinate lyase (B2V6Y7; by sequence model)
- Sulfurimonas denitrificans (strain ATCC 33889 / DSM 1251) (Thiomicrospira denitrificans (strain ATCC 33889 / DSM 1251)): argH, Argininosuccinate lyase (Q30S87; by sequence model)
- Sulfurisphaera tokodaii (strain DSM 16993 / JCM 10545 / NBRC 100140 / 7) (Sulfolobus tokodaii): argH, Argininosuccinate lyase (Q970U9; by sequence model)
- Sulfurovum sp. (strain NBC37-1): argH, Argininosuccinate lyase (A6Q7P5; by sequence model)
- Symbiobacterium thermophilum (strain DSM 24528 / JCM 14929 / IAM 14863 / T): argH, Argininosuccinate lyase (Q67S72; by sequence model)
- Synechococcus elongatus (strain ATCC 33912 / PCC 7942 / FACHB-805) (Anacystis nidulans R2): argH, Argininosuccinate lyase (Q8GIS1; by sequence model)
- Synechococcus sp. (strain ATCC 27144 / PCC 6301 / SAUG 1402/1) (Anacystis nidulans): argH, Argininosuccinate lyase (Q5N1K1; by sequence model)
- Synechococcus sp. (strain CC9311): argH, Argininosuccinate lyase (Q0IE70; by sequence model)
- Synechococcus sp. (strain CC9605): argH, Argininosuccinate lyase (Q3ANN7; by sequence model)
- Synechococcus sp. (strain CC9902): argH, Argininosuccinate lyase (Q3B0Z0; by sequence model)
- Synechococcus sp. (strain JA-2-3B'a(2-13)) (Cyanobacteria bacterium Yellowstone B-Prime): argH, Argininosuccinate lyase (Q2JJY4; by sequence model)
- Synechococcus sp. (strain JA-3-3Ab) (Cyanobacteria bacterium Yellowstone A-Prime): argH, Argininosuccinate lyase (Q2JXY9; by sequence model)
- Synechococcus sp. (strain WH7803): argH, Argininosuccinate lyase (A5GHM4; by sequence model)
- Syntrophobacter fumaroxidans (strain DSM 10017 / MPOB): argH, Argininosuccinate lyase (A0LEB1; by sequence model)
- Syntrophotalea carbinolica (strain DSM 2380 / NBRC 103641 / GraBd1) (Pelobacter carbinolicus): argH, Argininosuccinate lyase (Q3A1V0; by sequence model)
- Syntrophus aciditrophicus (strain SB): argH, Argininosuccinate lyase (Q2LT96; by sequence model)
- Thermoanaerobacter pseudethanolicus (strain ATCC 33223 / 39E) (Clostridium thermohydrosulfuricum): argH, Argininosuccinate lyase (B0KBW6; by sequence model)
- Thermoanaerobacter sp. (strain X514): argH, Argininosuccinate lyase (B0K4D9; by sequence model)
- Thermobifida fusca (strain YX): argH, Argininosuccinate lyase (Q47N85; by sequence model)
- Thermosynechococcus vestitus (strain NIES-2133 / IAM M-273 / BP-1): argH, Argininosuccinate lyase (Q8DLW0; by sequence model)
- Thermotoga neapolitana (strain ATCC 49049 / DSM 4359 / NBRC 107923 / NS-E): argH, Argininosuccinate lyase (Q9Z4S3; by sequence model)
- Thermus thermophilus (strain ATCC 27634 / DSM 579 / HB8): argH, Argininosuccinate lyase (Q5SLL0; by sequence model)
- Thermus thermophilus (strain ATCC BAA-163 / DSM 7039 / HB27): argH, Argininosuccinate lyase (Q72GZ4; by sequence model)
- Thioalkalivibrio sulfidiphilus (strain HL-EbGR7): argH, Argininosuccinate lyase (B8GSV2; by sequence model)
- Thiobacillus denitrificans (strain ATCC 25259 / T1): argH, Argininosuccinate lyase (Q3SM68; by sequence model)
- Tolumonas auensis (strain DSM 9187 / NBRC 110442 / TA 4): argH, Argininosuccinate lyase (C4L7S8; by sequence model)
- Tremblaya princeps: argH, Argininosuccinate lyase (Q8KTQ9; by sequence model)
- Trichlorobacter lovleyi (strain ATCC BAA-1151 / DSM 17278 / SZ) (Geobacter lovleyi): argH, Argininosuccinate lyase (B3E9X6; by sequence model)
- Trichormus variabilis (strain ATCC 29413 / PCC 7937) (Anabaena variabilis): argH, Argininosuccinate lyase (Q3MC57; by sequence model)
- Variovorax paradoxus (strain S110): argH, Argininosuccinate lyase (C5CRT0; by sequence model)
- Vibrio cholerae serotype O1 (strain ATCC 39315 / El Tor Inaba N16961): argH, Argininosuccinate lyase (Q9KNT9; by sequence model)
- Vibrio cholerae serotype O1 (strain ATCC 39541 / Classical Ogawa 395 / O395): argH, Argininosuccinate lyase (A5F4Z3; by sequence model)
- Vibrio cholerae serotype O1 (strain M66-2): argH, Argininosuccinate lyase (C3LRV2; by sequence model)
- Vibrio parahaemolyticus serotype O3:K6 (strain RIMD 2210633): argH, Bifunctional protein ArgH (P59620)
- Vibrio vulnificus (strain CMCP6): argH, Bifunctional protein ArgH (Q8DCM9)
- Vibrio vulnificus (strain YJ016): argH, Bifunctional protein ArgH (Q7MH73)
- Wolinella succinogenes (strain ATCC 29543 / DSM 1740 / CCUG 13145 / JCM 31913 / LMG 7466 / NCTC 11488 / FDC 602W) (Vibrio succinogenes): argH, Argininosuccinate lyase (Q7M938; by sequence model)
- Xanthobacter versatilis: argH, Argininosuccinate lyase (A7IG40; by sequence model)
- Xanthomonas campestris pv. campestris (strain 8004): argH, Argininosuccinate lyase (Q4UVI4; by sequence model)
- Xanthomonas campestris pv. campestris (strain ATCC 33913 / DSM 3586 / NCPPB 528 / LMG 568 / P 25): argH, Argininosuccinate lyase (Q8P8J9; by sequence model)
- Xanthomonas campestris pv. campestris (strain B100): argH, Argininosuccinate lyase (B0RS55; by sequence model)
- Xanthomonas citri pv. citri (strain 306): argH, Argininosuccinate lyase (Q8PK32; by sequence model)
- Xanthomonas euvesicatoria pv. vesicatoria (strain 85-10) (Xanthomonas campestris pv. vesicatoria): argH, Argininosuccinate lyase (Q3BSI8; by sequence model)
- Xanthomonas oryzae pv. oryzae (strain MAFF 311018): argH, Argininosuccinate lyase (Q2P2F7; by sequence model)
- Xanthomonas oryzae pv. oryzae (strain PXO99A): argH, Argininosuccinate lyase (B2SHW2; by sequence model)
- Xylella fastidiosa (strain 9a5c): argH, Argininosuccinate lyase (Q9PEM5; by sequence model)
- Xylella fastidiosa (strain Temecula1 / ATCC 700964): argH, Argininosuccinate lyase (P59621; by sequence model)
- Yersinia enterocolitica serotype O:8 / biotype 1B (strain NCTC 13174 / 8081): argH, Argininosuccinate lyase (A1JI24; by sequence model)
- Yersinia pestis: argH, Argininosuccinate lyase (Q8ZA88; by sequence model)
- Yersinia pestis (strain Pestoides F): argH, Argininosuccinate lyase (A4TRH3; by sequence model)
- Yersinia pestis bv. Antiqua (strain Angola): argH, Argininosuccinate lyase (A9R514; by sequence model)
- Yersinia pestis bv. Antiqua (strain Antiqua): argH, Argininosuccinate lyase (Q1CBV4; by sequence model)
- Yersinia pestis bv. Antiqua (strain Nepal516): argH, Argininosuccinate lyase (Q1CNQ3; by sequence model)
- Yersinia pseudotuberculosis serotype I (strain IP32953): argH, Argininosuccinate lyase (Q66G70; by sequence model)
- Yersinia pseudotuberculosis serotype IB (strain PB1/+): argH, Argininosuccinate lyase (B2JZE4; by sequence model)
- Yersinia pseudotuberculosis serotype O:1b (strain IP 31758): argH, Argininosuccinate lyase (A7FD01; by sequence model)
- Yersinia pseudotuberculosis serotype O:3 (strain YPIII): argH, Argininosuccinate lyase (B1JQ59; by sequence model)
- Zymomonas mobilis subsp. mobilis (strain ATCC 31821 / ZM4 / CP4): argH, Argininosuccinate lyase (Q9Z660; by sequence model)

Literature: PMID:15502303, PMID:14910762, PMID:3593239, PMID:6784763
